Complex: Wnt enhanceosome complex
Organism: Drosophila melanogaster
Complex Portal accession: CPX-2563

Forms in the nucleus to drive Wnt-dependent gene transcription.. Activation of the canonical Wnt signaling pathway leads to beta-catenin/arm accumulation in the nucleus, incorporation into the enhanceosome and the stimulation of transcription. The Wnt response of this complex is conferred by Pygo, which facilitates loading of arm via an adaptor, lgs, thereby promoting transcriptional activation. In the absence of arm, Wnt-responsive genes are silenced by the repressor gro (P16371) binding to the enhanceosome.

Gene Ontology: enhanceosome (GO:0034206); canonical Wnt signaling pathway (GO:0060070); positive regulation of transcription by RNA polymerase II (GO:0045944); RNA polymerase II-specific DNA-binding transcription factor binding (GO:0061629); nucleus (GO:0005634)

Components:
- Ssdp (UniProt A0A0B4KGW6)
- arm (Armadillo segment polarity protein, UniProt P18824)
- Chi (LIM domain-binding protein Chi, UniProt Q7KVG9)
- pan (Protein pangolin, isoform J, UniProt Q8IMA8)
- lgs (Protein BCL9 homolog, UniProt Q961D9)
- pygo (Protein pygopus, UniProt Q9V9W8)

PDB structures: 3ZPV
Evidence: biological system reconstruction evidence based on inference from background scientific knowledge used in manual assertion (ECO:0005547)
References: PMID 28296634, PMID 24183574, PMID 26312500, PMID 32759724